Data on one enzyme class from the literature (BRENDA) (part 1 of 7)
Reaction: UDP-alpha-D-glucose = UDP-alpha-D-galactose
Reaction and mechanism in Escherichia coli: UDP-alpha-D-glucose = UDP-alpha-D-galactose (a nucleoside diphospho-4-ulose of the configuration D-xylo-4-hexosulose is an intermediate in the reaction) [Adair 1973]; UDP-alpha-D-glucose = UDP-alpha-D-galactose (structurereactivity studies and reaction mode, acid-base catalysis of hydride transfer, overview) [Frey 2013]; UDP-alpha-D-glucose = UDP-alpha-D-galactose (revolving door reaction mechanism, Tyr149 is the base catalyst for hydride transfer, overview. The enzyme undergoes a conformational change upon binding of the UDP sugar, which is in fact a result of the binding of the UMP-moiety of the substrate. The conserved lysine from the YxxxK motif plays an important role in the activation of the cofactor, as due to the conformational change, the 6-ammonium group is hydrogen-bonded to both the 2'- and 3'-hydroxylgroups of the nicotinamide riboside of NAD+) [Beerens 2015]
Natural substrates and products in Escherichia coli: UDP-galactose <=> UDP-glucose (enzyme catalyzes the first step of the Lelpoir pathway) [Schulz 2005]; UDP-Glc <=> UDP-Gal [Guo 2006]; UDP-GlcNAc <=> UDP-GalNAc [Guo 2006]; UDP-galactose <=> UDP-glucose (galactose metabolic pathway) [Zhang 2006]; UDP-alpha-D-glucose -> UDP-alpha-D-galactose [Frey 2013]; UDP-alpha-D-glucose <=> UDP-alpha-D-galactose [Beerens 2015]
Substrates and products in Escherichia coli: UDP-galactose -> UDP-glucose [Arabshahi 1988, Blackburn 1976, Gabrial 1975, Adair 1973, Spencer 1973, Wilson 1964, Vorgias 1991, Bauer 1991, Vanhooke 1994, Tamada 1994, Liu 1996, Liu 1997, Nayar 1997, Dutta 1997, Flentke 1990, Thoden 1997, Thoden 1996a, Thoden 1996b, Thoden 1996c, Swanson 1993, Bauer 1992, Kim 2011]; ADP-D-glucose -> ? [Gabrial 1975]; CDP-D-glucose -> ? [Gabrial 1975]; Deoxy-UDP-D-glucose -> ? [Gabrial 1975]; TDP-6-deoxy-D-galactose -> ? [Gabrial 1975]; TDP-D-glucose -> TDP-D-galactose [Gabrial 1975, Adair 1973]; UDP-6-deoxy-D-glucose -> ? [Gabrial 1975]; UDP-D-fucose -> ? [Gabrial 1975]; UDP-D-galactose-hexodialose -> ? [Gabrial 1975]; UDP-D-xylose -> ? [Gabrial 1975]; UDP-L-arabinose -> ? [Gabrial 1975]; TDP-[4-3H]glucose donates tritium to enzyme-bound NAD+, leading to formation of enzyme-[3H1]NADH. This suggests that a nucleoside diphospho-4-ulose of the configuration D-xylo-4-hexosulose is an intermediate in the reaction [Adair 1973]; UDP-6-deoxygalactose -> UDP-6-deoxyglucose [Spencer 1973]; UDP-galactose <=> UDP-glucose [Wei 2001, Schulz 2005]; UDP-alpha-D-glucose <=> UDP-alpha-D-galactose [Chen 1999]; UDP-galactose -> UDP-glucose (role of the essential arginine residue in stretching and binding of the substrate) [Bhattacharyya 1999]; UDP-GlcNAc <=> UDP-GalNAc (wild-type enzyme shows no interconversion of UDP-GlcNAc and UDP-GalNAc, mutation Y299C results in a gain of activity against UDP-GalNAc by more than 230fold) [Holden 2003]; no interconversion of UDP-GalNAc and UDP-GlcNAc [Schulz 2005]; D-fructose -> D-tagatose [Kim 2011]; D-galactose -> D-glucose (the catalytic efficiencies of GalE for D-galactose is much lower than for UDP-galactose) [Kim 2011]; D-glucose -> D-galactose [Kim 2011]; D-psicose -> D-sorbose [Kim 2011]; D-sorbose -> D-psicose [Kim 2011]; D-tagatose -> D-fructose (the catalytic efficiencies of GalE for D-tagatose is much lower than for UDP-galactose) [Kim 2011]; no 4-epimerization activity is found for allose, gulose, altrose, idose, mannose, and talose [Kim 2011]; UDP-alpha-D-glucose -> UDP-alpha-D-galactose (with NAD+ as cofactor, UDP-4-ketopyranose and NADH are reaction intermediates. Weak binding of the 4-ketopyranosyl moiety and strong binding of the UDP-moiety within a substrate domain allow either face of the 4-ketopyranosyl moiety to accept hydride from NADH, pH-dependent charge transfer complex between Tyr149 and NAD+) [Frey 2013]; Escherichia coli GalE is unable to catalyse the epimerization of acetylated substrates due to the so-called gatekeeper wall of the active site substrate-binding hexagonal box that is occupied by a bulky residue, Tyr299 [Beerens 2015]
Cofactors in Escherichia coli: NAD+ (contains firmly bound NAD+) [Blackburn 1976, Liu 1996]; NAD+ [Gabrial 1975, Liu 2000, Kim 2011]; NAD+ (NAD+ is very tightly but noncovalently bound in the active site, NAD+ is reduced to NADH in the course of catalysis. NADH associated with the purified enzyme is a component of the inactive, abortive complexes, enzyme-NADH-uridine nucleotide, that contain tightly bound uridine nucleotides in place of the epimerization intermediate UDP-4-keto-alpha-D-hexoglucopyranose. These complexes are produced in vivo in the course of bacterial growth) [Vanhooke 1994]; NAD+ (two nicotinamide cofactors bind in symmetry-related positions in the dimer) [Bauer 1992]; NAD+ (covalently bound) [Barat 2001]; NAD+ (coenzyme is tightly bound at the active site. NAD+ functions as the coenzyme for the interconversion of UDP-galactose and UDP-glucose by reversibly mediating their dehydrogenation to the common intermediate UDP-4-ketohexopyranoside. NAD+ activation induced by uridine nucleotides is brought about by a conformational change of epimerase that repositions Tyr149 at an increased distance from nicotinamide N1 of NAD+ while maintaining the electrostatic repulsion between Lys153 and nicotinamide N1 of NAD+) [Wei 2001]; NAD+ (the fully active GalE is dimeric and contains one tightly bound NAD+ per subunit, NAD+ undergoes reversible reduction to NADH in the chemical mechanism, practically irreversible binding of NAD+ within a Rossmann-type fold, nonstereospecific hydride transfer, uridine nucleotide-induced activation of NAD, Tyr149 as a base catalyst, and [GalE-NADH]-oxidation in one-electron steps by one-electron acceptors. pH-Dependent charge transfer complex between Tyr149 and NAD+. Binding structure, overview) [Frey 2013]; NAD+ (two paired Rossmann folds tightly bind one NAD+ cofactor per subunit. In Escherichia coli GalE, the NAD+ interacts more extensively with the protein than is observed with other SDR enzymes. pH-Dependent charge transfer complex between Tyr149 and NAD+) [Beerens 2015]
Metals and ions in Escherichia coli: contains none of the common metal ions [Arabshahi 1988]
Activators (+) in Escherichia coli: UDP (activates the reduction of epimerase-bound NAD+) [Liu 2000]; UMP (activates the reduction of epimerase-bound NAD+) [Liu 2000]
Inhibitors (-) in Escherichia coli: P1-5'-Uridine-P2-glucose-6-yl diphosphate [Arabshahi 1988]; no inactivation by the UDP-D-fucose or D-fucose alone or by UDP-D-fucose plus 5'-UMP [Blackburn 1976]; 5'-UMP (the native enzyme is completely insensitive to inhibition, the desensitized enzyme is strongly inhibited. Desensitization by heat converts the enzyme to its ultimate catalytic form) [Gabrial 1975]; 5-(adenosine-5'-diphosphoryl)-D-ribose (reductive inhibition) [Gabrial 1975]; 5-(thymidine-5'-diphosphoryl)-D-glucose (reductive inhibition) [Gabrial 1975]; 5-(Thymidine-5'-diphosphoryl)-D-ribose (reductive inhibition) [Gabrial 1975]; glucose plus UMP [Gabrial 1975]; NaBH4 (reductive inhibition) [Gabrial 1975]; NADH [Gabrial 1975]; Thymidine diphospho-6-deoxy-D-xylo-4-hexosulose (reductive inhibition) [Gabrial 1975]; UDP-6-deoxygalactose (weak competitive inhibitor with respect to UDPgalactose) [Spencer 1973]; NADH (NADH associated with the purified enzyme is a component of the inactive, abortive complexes, enzyme-NADH-uridine nucleotide, that contain tightly bound uridine nucleotides in place of the epimerization intermediate UDP-4-keto-alpha-D-hexoglucopyranose. These complexes are produced in vivo in the course of bacterial growth) [Vanhooke 1994]; Uridine 5'-diphosphate bromoacetol [Flentke 1990]; Uridine 5'-diphosphate chloroacetol [Flentke 1990]; glucose plus UMP (NAD+ associated with the wild type enzyme is subject to UMP-dependent reduction by sugars such as glucose and arabinose, but the mutant proteins K153M and K153A are not reduced by sugars in the presence or absence of UMP) [Swanson 1993]; L-Arabinose plus UMP or UDP (NAD+ associated with the wild type enzyme is subject to UMP-dependent reduction by sugars such as glucose and arabinose, but the mutant proteins K153M and K153A are not reduced by sugars in the presence or absence of UMP) [Swanson 1993]; NAD+ associated with the wild type enzyme is also subject to UMP-dependent reduction by sodium cyanoborohydride. The mutant protein binds UMP very well, but the rate at which NAD+ associated with them is reduced by sodium cyanoborohydride is almost insensitive to the presence of UMP. The purified wild type enzyme contains significant amounts of NADH bound to the coenzyme site, however the purified mutants K153M and K153A contain very little NADH [Swanson 1993]; Sodium cyanoborohydride (NAD+ associated with the wild type enzyme is subject to UMP-dependent reduction, mutant proteins K153M and K153A bind UMP very well, but the rate at which NAD+ associated with them is reduced by sodium cyanoborohydride is almost insensitive to the presence of UMP) [Swanson 1993]
Inhibitors (-) in Escherichia coli: uridine-5'-diphosphoro-beta-1-(5-sulfonic acid)naphthylamidate (powerful competitive) [Bhattacharyya 1999]
Ki in Escherichia coli: 0.2 mM for uridine-5'-diphosphoro-beta-1-(5-sulfonic acid)naphthylamidate (pH 8.8) [Bhattacharyya 1999]
KM in Escherichia coli: 0.16 mM for UDPgalactose [Gabrial 1975, Wilson 1964]; 0.2 mM for UDPgalactose [Vorgias 1991]; 0.14 mM for UDPgalactose (fusion enzyme consisting of UDP-galactose 4-epimerase and galactose-1-phosphate uridylyltransferase with an intervening Ala3 linker) [Tamada 1994]; 0.026 mM for UDPgalactose (mutant Y149F) [Liu 1997]; 0.048 mM for UDPgalactose (mutant S124A) [Liu 1997]; 0.225 mM for UDPgalactose (wild type enzyme) [Liu 1997]; 0.256 mM for UDPgalactose (mutant S124T) [Liu 1997]; 0.18 mM for UDPgalactose (native and renatured enzyme) [Dutta 1997]; 0.16 mM for UDP-galactose (24°C, pH 7.0) [Chen 1999]; 1.2 mM for UDP-glucose (24°C, pH 7.0) [Chen 1999]; 0.295 mM for UDP-Gal [Guo 2006]; 0.323 mM for UDP-GlcNAc [Guo 2006]; 0.37 mM for UDP-Glc [Guo 2006]; 0.373 mM for UDP-GalNAc [Guo 2006]; 0.255 mM for UDP-galactose (in McIlvaine buffer (pH 7.5), at 35°C) [Kim 2011]; 2-37 mM for D-tagatose (in McIlvaine buffer (pH 7.5), at 35°C) [Kim 2011]; 26.4 mM for D-galactose (in McIlvaine buffer (pH 7.5), at 35°C) [Kim 2011]; 2-6 mM for UDP-alpha-D-glucose (pH 6.2, temperature not specified in the publication, recombinant mutant Y149F) [Frey 2013]; 83 mM for UDP-alpha-D-glucose (pH 6.2, temperature not specified in the publication, recombinant mutant K153M) [Frey 2013]; 110 mM for UDP-alpha-D-glucose (pH 6.2, temperature not specified in the publication, recombinant mutant S124A) [Frey 2013]; 230 mM for UDP-alpha-D-glucose (pH 6.2, temperature not specified in the publication, recombinant wild-type enzyme) [Frey 2013]; 260 mM for UDP-alpha-D-glucose (pH 6.2, temperature not specified in the publication, recombinant S124T) [Frey 2013]
kcat in Escherichia coli: 500 s-1 for UDPgalactose [Wilson 1964]; 960 s-1 for UDPgalactose (fusion enzyme consisting of UDP-galactose 4-epimerase and galactose-1-phosphate uridylyltransferase with an intervening Ala3 linker) [Tamada 1994]; 0.073 s-1 for UDPgalactose (mutant Y149F) [Liu 1997]; 0.265 s-1 for UDPgalactose (,mutant S124A) [Liu 1997]; 248 s-1 for UDPgalactose (mutant S124T) [Liu 1997]; 760 s-1 for UDPgalactose (wild type enzyme) [Liu 1997]; 18 s-1 for UDP-glucose (24°C, pH 7.0) [Chen 1999]; 500 s-1 for UDP-galactose (24°C, pH 7.0) [Chen 1999]; 0.00026 s-1 for D-galactose (in McIlvaine buffer (pH 7.5), at 35°C) [Kim 2011]; 0.00545 s-1 for D-tagatose (in McIlvaine buffer (pH 7.5), at 35°C) [Kim 2011]; 750 s-1 for UDP-galactose (in McIlvaine buffer (pH 7.5), at 35°C) [Kim 2011]; 0.073 s-1 for UDP-alpha-D-glucose (pH 6.2, temperature not specified in the publication, recombinant mutant Y149F) [Frey 2013]; 0.61 s-1 for UDP-alpha-D-glucose (pH 6.2, temperature not specified in the publication, recombinant mutant S124A) [Frey 2013]; 0.67 s-1 for UDP-alpha-D-glucose (pH 6.2, temperature not specified in the publication, recombinant mutant K153M) [Frey 2013]; 250 s-1 for UDP-alpha-D-glucose (pH 6.2, temperature not specified in the publication, recombinant S124T) [Frey 2013]; 760 s-1 for UDP-alpha-D-glucose (pH 6.2, temperature not specified in the publication, recombinant wild-type enzyme) [Frey 2013]
kcat/KM in Escherichia coli: 0.0000097 mM-1 s-1 for D-galactose (in McIlvaine buffer (pH 7.5), at 35°C) [Kim 2011]; 0.000023 mM-1 s-1 for D-tagatose (in McIlvaine buffer (pH 7.5), at 35°C) [Kim 2011]; 3333 mM-1 s-1 for UDP-galactose (in McIlvaine buffer (pH 7.5), at 35°C) [Kim 2011]; 2.9 mM-1 s-1 for UDP-alpha-D-glucose (pH 6.2, temperature not specified in the publication, recombinant mutant Y149F) [Frey 2013]; 5.5 mM-1 s-1 for UDP-alpha-D-glucose (pH 6.2, temperature not specified in the publication, recombinant mutant S124A) [Frey 2013]; 8.1 mM-1 s-1 for UDP-alpha-D-glucose (pH 6.2, temperature not specified in the publication, recombinant mutant K153M) [Frey 2013]; 970 mM-1 s-1 for UDP-alpha-D-glucose (pH 6.2, temperature not specified in the publication, recombinant S124T) [Frey 2013]; 3400 mM-1 s-1 for UDP-alpha-D-glucose (pH 6.2, temperature not specified in the publication, recombinant wild-type enzyme) [Frey 2013]
Specific activity in Escherichia coli: 216.7 µmol/min/mg [Wilson 1964]; 233.3 µmol/min/mg [Bauer 1991]; 27 µmol/min/mg [Chen 1999]
Function in Escherichia coli: ligand-bound enzyme structures, active site structure including Lys153, Tyr149, and Ser124, overview [Frey 2013]; physiological function (UDP-Gal provides all galactosyl units in biologically synthesized carbohydrates. All healthy cells produce UDP-Gal from uridine 5'-diphospho-alpha-D-glucose UDP-Glc, by the action of UDP-galactose 4-epimerase) [Frey 2013]; evolution (UDP-Gal 4-epimerases and the other GalE-like UDP-sugar 4-epimerases belong to the short-chain dehydrogenase/reductase (SDR) superfamily of proteins. Classification of UDP-hexose 4-epimerases into three groups with distinct substrate promiscuity. Group 1 contains the 4-epimerases that exhibit a strong preference for non-acetylated substrates (such as Escherichia coli enzyme eGalE), group 2 members can epimerize both non-acetylated and N-acetylated substrates equally well (such as the human enzyme hGalE), and group 3 epimerases are very specific for N-acetylated substrates (like the WbpP from Pseudomonas aeruginosa). Despite the relatively low sequence identity among all three groups, the similarity of the enzymes' tertiary structures is striking with an overall RMSD of the multiple structure alignment being 1.08 A and variation being most pronounced at the C-terminal end) [Beerens 2015]; malfunction (the S306Y mutation allows a switch from group 2 to group 1 and forms steric clashes between the group 3 epimerases and their substrates, which results in the observed loss of activity) [Beerens 2015]; metabolism (UDP-sugar 4-epimerase (GalE) is one of enzymes in the Leloir pathway) [Beerens 2015]; enzyme structure and substrate specificity, structure-function relationship, overview. Comparison of the hexagonal box model of sugar-binding pockets of several GalE enzymes [Beerens 2015]; physiological function (UDP-galactose 4-epimerase is important for the biosynthesis of polysaccharide structures, such as capsular polysaccharide (CPS)) [Beerens 2015]
Variants in Escherichia coli: S124A (mutant forms Y149F, S124A, S124V, and S124T. The least active mutant is Y149F, with a turnover number 0.010% of that for the wild type enzyme. The activity of S124A is also very low, with a turnover number 0.035% of that of the wild type enzyme. The Km values of Y149F and S124A are 12% and 21% of that of the wild type enzyme, respectively. The turnover number for S124T is about 30% of that of the wild type enzyme, and the Km value is similar. Second-order rate constants for reductive inactivation by NaBH3CN are similar to that for the wild type enzyme in the cases of S124A, S124T, and S124V. Y149F reacts with NaBH3- 12-20fold faster than the wild type enzyme at pH 8.5 and 7.0, respectively) [Liu 1997]; S124T (mutant forms Y149F, S124A, S124V, and S124T. The least active mutant is Y149F, with a turnover number 0.010% of that for the wild type enzyme. The activity of S124A is also very low, with a turnover number 0.035% of that of the wild type enzyme. The Km values of Y149F and S124A are 12% and 21% of that of the wild type enzyme, respectively. The turnover number for S124T is about 30% of that of the wild type enzyme, and the Km value is similar. Second-order rate constants for reductive inactivation by NaBH3CN are similar to that for the wild type enzyme in the cases of S124A, S124T, and S124V. Y149F reacts with NaBH3- 12-20fold faster than the wild type enzyme at pH 8.5 and 7.0, respectively) [Liu 1997]; S124V (mutant forms Y149F, S124A, S124V, and S124T. The least active mutant is Y149F, with a turnover number 0.010% of that for the wild type enzyme. The activity of S124A is also very low, with a turnover number 0.035% of that of the wild type enzyme. The Km values of Y149F and S124A are 12% and 21% of that of the wild type enzyme, respectively. The turnover number for S124T is about 30% of that of the wild type enzyme, and the Km value is similar. Second-order rate constants for reductive inactivation by NaBH3CN are similar to that for the wild type enzyme in the cases of S124A, S124T, and S124V. Y149F reacts with NaBH3- 12-20fold faster than the wild type enzyme at pH 8.5 and 7.0, respectively) [Liu 1997]; Y149F (mutant forms Y149F, S124A, S124V, and S124T. The least active mutant is Y149F, with a turnover number 0.010% of that for the wild type enzyme. The activity of S124A is also very low, with a turnover number 0.035% of that of the wild type enzyme. The Km values form Y149F and S124A are 12% and 21% of that of the wild type enzyme, respectively. The turnover number for S124T is about 30% of that of the wild type enzyme, and the Km value is similar. Second-order rate constants for reductive inactivation by NaBH3CN are similar to that for the wild type enzyme in the cases of S124A, S124T, and S124V. Y149F reacts with NaBH3- 12-20fold faster than the wild type enzyme at pH 8.5 and 7.0, respectively) [Liu 1997]
Variants in Escherichia coli: S124A (decrease in activity of the mutant enzymes S124A, S124T, and S124V is due to the loss of a properly positioned hydroxyl group at position 124 and not to major tertiary and quaternary structural pertubations) [Thoden 1997]; S124T (decrease in activity of the mutant enzymes S124A, S124T, and S124V is due to the loss of a properly positioned hydroxyl group at position 124 and not to major tertiary and quaternary structural pertubations) [Thoden 1997]; S124V (decrease in activity of the mutant enzymes S124A, S124T, and S124V is due to the loss of a properly positioned hydroxyl group at position 124 and not to major tertiary and quaternary structural pertubations) [Thoden 1997]; K153A (NAD+ associated with the wild type enzyme is subject to UMP-dependent reduction by sugars such as glucose and arabinose, but the mutant proteins K153M and K153A are not reduced by sugars in the presence or absence of UMP. NAD+ associated with the wild type enzyme is also subject to UMP-dependent reduction by sodium cyanoborohydride. The mutant protein binds UMP very well, but the rate at which NAD+ associated with them is reduced by sodium cyanoborohydride is almost insensitive to the presence of UMP. The purified wild type enzyme contains significant amounts of NADH bound to the coenzyme site, however the purified mutants K153M and K153A contain very little NADH) [Swanson 1993]; K153M (NAD+ associated with the wild type enzyme is subject to UMP-dependent reduction by sugars such as glucose and arabinose, but the mutant proteins K153M and K153A are not reduced by sugars in the presence or absence of UMP. NAD+ associated with the wild type enzyme is also subject to UMP-dependent reduction by sodium cyanoborohydride. The mutant protein binds UMP very well, but the rate at which NAD+ associated with them is reduced by sodium cyanoborohydride is almost insensitive to the presence of UMP. The purified wild type enzyme contains significant amounts of NADH bound to the coenzyme site, however the purified mutants K153M and K153A contain very little NADH) [Swanson 1993]; K153M (mutation results in a 13C chemical shift of 150.8 ppm, which is 0.9 ppm downfield from that of wild-type and 1.8 ppm upfield from that of Y149F epimerase) [Wei 2001]; S124A/Y149F (mutation causes a 13C downfield perturbation of 2.8 ppm to 152.7 ppm) [Wei 2001]; Y149F (mutation results in a 13C downfield perturbation of 2.7 ppm to 152.6 ppm) [Wei 2001]; S124A (in contrast to wild-type enzyme the mutant enzyme displays a significant deuterium kinetic isotope effect. Epimerization proceeds with a deuterium kinetic isotope effect of about 2 throughout the pH range 6.3-9.0) [Berger 2001]
Variants in Escherichia coli: S124A/Y149F (epimerization proceeds at a turnover number that is lower by a factor of 10000000 than that of the wild-type enzyme. This is attributed to the synergistic action of Tyr149 and Ser124 in wild-type enzyme and to the absence of any internal catalysis of hydride transfer in the doubly mutated enzyme. 80% inactivation after 8 min at 50°C compared to 20% inactivation of the wild-type enzyme) [Berger 2001]; Y149F (in contrast to wild-type enzyme the mutant enzyme displays a significant deuterium kinetic isotope effect. At pH there is no significant isotope effect, but at pH 6.3, the isotope effect is 2.2) [Berger 2001]; Y299C (mutation results in a loss of epimerase activity with regard to UDPgalactose by almost 5fold, it results in a gain of activity against UDP-GalNAc by more than 230fold) [Holden 2003]; S306Y (plasmid containing the Gne S306Y constructed using the QuikChange Site-Directed Mutagenesis kit (Stratagene, La Jolla, CA).The S306Y mutation totally abolished activity toward the acetylated substrate.) [Guo 2006]; N179S (the 4-epimerization of tagatose is enhanced 2fold in this mutant) [Kim 2011]; K153M (site-directed mutagenesis, the mutant shows reduced highly activity compared to the wild-type enzyme) [Frey 2013]; second-order rate constants for reductive inactivation of wild-type and mutant epimerases, overview [Frey 2013]; S124A (site-directed mutagenesis, the mutant shows reduced highly activity compared to the wild-type enzyme) [Frey 2013]; S124T (site-directed mutagenesis, the mutant shows reduced activity compared to the wild-type enzyme) [Frey 2013]; Y149F (site-directed mutagenesis, the mutant shows reduced highly activity compared to the wild-type enzyme) [Frey 2013]; S124A (site-directed mutagenesis) [Beerens 2015]; S124A/Y229F (site-directed mutagenesis, inactive mutant) [Beerens 2015]; S143A (site-directed mutagenesis, the mutation abolishes activity on non-acetylated substrates, probably due to loss of the hydrogen bonding, whereas the mutant remains active on UDP-GlcNAc/UDP-GalNAc, as additional stabilizing interactions with the N-acetyl moiety are present) [Beerens 2015]; S144K (site-directed mutagenesis, inactive mutant) [Beerens 2015]; S306Y (site-directed mutagenesis, the mutation allows a switch from group 2 to group 1 and forms steric clashes between the group 3 epimerases and their substrates,which results in the observed loss of activity) [Beerens 2015]; Y299C (site-directed mutagenesis, structure analysis in complex with UDP-N-acetylglucosamine, PDB ID 1LRK, the Y299C mutation in eGalE results in significant loss of activity on non-acetylated substrates) [Beerens 2015]
Subunits in Escherichia coli: dimer (2 * 40000, SDS-PAGE) [Gabrial 1975]; tetramer [Gabrial 1975]; dimer (2 * 38000, SDS-PAGE) [Vorgias 1991]; dimer (2 * 80000, fusion enzyme consisting of UDP-galactose 4-epimerase and galactose-1-phosphate uridylyltransferase with an intervening Ala3 linker exist as monomeric, dimeric and tetrameric form. The monomeric form has low epimerase activity, SDS-PAGE) [Tamada 1994]; monomer (2 * 80000, fusion enzyme consisting of UDP-galactose 4-epimerase and galactose-1-phosphate uridylyltransferase with an intervening Ala3 linker exist as monomeric, dimeric and tetrameric form. The monomeric form has low epimerase activity, SDS-PAGE) [Tamada 1994]; tetramer (4 * 80000, fusion enzyme consisting of UDP-galactose 4-epimerase and galactose-1-phosphate uridylyltransferase with an intervening Ala3 linker exist as monomeric, dimeric and tetrameric form. The monomeric form has low epimerase activity, SDS-PAGE) [Tamada 1994]; monomer (1 * 39000, subunits of the dimeric epimerase are stabilized under certain conditions where they can function catalytically) [Nayar 1997]; dimer (2 * 39000) [Barat 2001]; x * 40000, SDS-PAGE [Chen 1999]; dimer (2 * 38800, gel filtration) [Guo 2006]; dimer (fully active enzyme) [Frey 2013]; the enzyme has an N-terminal nucleotide binding domain and a smaller C-terminal domain that is responsible for the correct positioning of its substrate, a UDP-sugar. The N-terminal domain comprises seven parallel beta-strands that are flanked on both sides by alpha-helices and shape the Rossmann fold. Two paired Rossmann folds tightly bind one NAD+ cofactor per subunit [Beerens 2015]
Molecular weight in Escherichia coli: 40000 Da (2 * 40000, SDS-PAGE) [Gabrial 1975]; 80000 Da (sedimentation equilibrium studies) [Gabrial 1975]; 79000 Da (equilibrium centrifugation) [Wilson 1964]; 38000 Da (2 * 38000, SDS-PAGE) [Vorgias 1991]; 80000 Da (gel filtration) [Vorgias 1991]; 80000 Da (2 * 80000, fusion enzyme consisting of UDP-galactose 4-epimerase and galactose-1-phosphate uridylyltransferase with an intervening Ala3 linker exist as monomeric, dimeric and tetrameric form. The monomeric form has low epimerase activity, SDS-PAGE) [Tamada 1994]; 80000 Da (4 * 80000, fusion enzyme consisting of UDP-galactose 4-epimerase and galactose-1-phosphate uridylyltransferase with an intervening Ala3 linker exist as monomeric, dimeric and tetrameric form. The monomeric form has low epimerase activity, SDS-PAGE) [Tamada 1994]; 160000 Da (fusion enzyme consisting of UDP-galactose 4-epimerase and galactose-1-phosphate uridylyltransferase with an intervening Ala3 linker, dimeric form, gel filtration) [Tamada 1994]; 320000 Da (fusion enzyme consisting of UDP-galactose 4-epimerase and galactose-1-phosphate uridylyltransferase with an intervening Ala3 linker, tetrameric form, gel filtration) [Tamada 1994]; 39000 Da (1 * 39000, subunits of the dimeric epimerase are stabilized under certain conditions where they can function catalytically) [Nayar 1997]; 79000 Da (native and renatured enzyme, gel filtration) [Dutta 1997]; 39000 Da (2 * 39000) [Barat 2001]; 40000 Da (x * 40000, SDS-PAGE) [Chen 1999]; 38800 Da (gel filtration) [Guo 2006]
pH optimum in Escherichia coli: 8 [Wilson 1964]; 5.5-8.3 (activity of the wild-type enzyme is pH-independent in the pH-range of 5.5-9.3) [Berger 2001]; 7 [Chen 1999, Zhang 2006]; 7.5 [Kim 2011]
pH range in Escherichia coli: 6.4-9.6 (6.4: 68% loss of maximal activity, 9.6: 79% of maximal activity) [Wilson 1964]; 7-9 [Guo 2006]; 6-9 (pH-dependencies of wild-type and mutant enzymes, overview) [Frey 2013]

Enzyme: EC 5.1.3.2: UDP-glucose 4-epimerase.
Class: Isomerases > Racemases and epimerases > Acting on carbohydrates and derivatives
Synonyms: More, Uridine diphosphogalactose-4-epimerase, 4-Epimerase, Epimerase, uridine diphosphoglucose, Galactowaldenase, UDP-glucose epimerase, UDP-galactose 4-epimerase, UDP-D-galactose 4-epimerase, UDPG-4-epimerase, UDPgalactose 4-epimerase, Uridine diphosphoglucose 4-epimerase, Uridine diphosphoglucose epimerase, Uridine diphosphate galactose 4-epimerase, Uridine diphospho-galactose-4-epimerase, Uridine diphosphate glucose 4-epimerase, GalE, Rdh1, GNE, UGE, UDP-Glc 4-epimerase, UDP-Gal 4-epimerase, HvUGE1, UDP-GlcNAc/Glc 4-epimerase, UDP-galactose 4'-epimerase, Gal10p, CapD, GNE2, UDP-galactose-4-epimerase, GAL10, CaGAL10, UDP-glucose 4-epimerase, UDP-D-glucose/UDP-D-galactose 4-epimerase, UGE1, UGE2, UGE3, UGE4, UGE5, UDP-galactose-4'-epimerase, MdUGE1, UGE1:GUS, UGE3:GUS, 6xHis-rGalE, rGalE, UDP-hexose 4-epimerase, HvUGE2, HvUGE3, TbGalE, UDP-glucose 4'-epimerase, UDP-glucose-4-epimerase, UgeA, uridine diphosphate-galactose-4'-epimerase, UDP-GlcNAc 4-epimerase, UDP-xylose 4-epimerase, UDP-Xyl 4-epimerase, PsUGE1, AtUGE1, AtUGE2, AtUGE3, AtUGE4, UDP-glucose/-galactose 4-epimerase, Uge1p, AtUGE5, UDP-Glc(NAc) 4-epimerase, TM0509, UDP-sugar 4-epimerase, An14g03820, UDP-glucose 4-epimerase 1, OsUGE1, UGE-1, uridine-diphospho-glucose 4-epimerase, OsUGE-1, UDP-Gal/Glc 4-epimerase, Rv3634c, galE1, H3634, TMGalE, GalESp1, galE-1, GalESp2, galE-2, UDP-glucose 4-epimerase 4, epimerase Ab-WbjB, fnlA, ABD1_580, UDP-N-acetyl-glucosamine 4,6-dehydratase, WbjB
BRENDA pathways: degradation of hexoses
KEGG pathways: Amino sugar and nucleotide sugar metabolism; Galactose metabolism
MetaCyc pathways: D-galactose degradation I (Leloir pathway); D-galactose detoxification; UDP-N-acetyl-D-galactosamine biosynthesis I; UDP-N-acetyl-D-galactosamine biosynthesis II; UDP-alpha-D-galactose biosynthesis; UDP-beta-L-arabinose biosynthesis I (from UDP-alpha-D-xylose); colanic acid building blocks biosynthesis; mycolyl-arabinogalactan-peptidoglycan complex biosynthesis; stachyose degradation; superpathway of UDP-glucose-derived O-antigen building blocks biosynthesis; teichuronic acid biosynthesis (B. subtilis 168)
Protein in Escherichia coli: studied in [Arabshahi 1988, Blackburn 1976, Gabrial 1975, Adair 1973, Spencer 1973, Wilson 1964, Vorgias 1991, Bauer 1991, Vanhooke 1994, Tamada 1994, Liu 1996, Nayar 1997, Dutta 1997, Thoden 1996a, Bauer 1992, Barat 2001, Berger 2001, Liu 2000, Chen 1999, Bhattacharyya 1999, Holden 2003, Schulz 2005, Guo 2007, Zhang 2006]; wild type and mutant enzymes Y149F, S124A, S124V, and S124T [Liu 1997]; wild type and mutant enzymes S124A, S124T, and S124V [Flentke 1990]; galE (P09147) [Thoden 1997, Thoden 1996b, Thoden 1996c, Wei 2001, Kim 2011, Beerens 2015]; wild type and mutant enzymes K153M and K153A [Swanson 1993]; O86:B7 [Guo 2006]; gene galE [Frey 2013]

References:
[Arabshahi 1988] Arabshahi, A.; Flentke, G.R.; Frey, P.A. Uridine diphosphate galactose 4-epimerase. pH-Dependence of the reduction of NAD+ by a substrate analog (1988), J. Biol. Chem., 263, 2638-2643.
[Blackburn 1976] Blackburn, P.; Ferdinand, W. The concerted inactivation of Escherichia coli uridine diphosphate galactose 4-epimerase by sugar nucleotide together with a free sugar (1976), Biochem. J., 155, 225-229.
[Gabrial 1975] Gabrial, O.; Kalckar, H.M.; Darrow, R.A. UDP-galactose-4-epimerase (1975), ubunit enzymes: biochemistry and function (Ebner, K. B., ed.), 2, 85-135.
[Adair 1973] Adair, W.L.; Gabriel, O.; Ullrey, D.; Kalckar, H.M. 4-Uloses as intermediates in enzyme-nicotinamide adenine dinucleotide-mediated oxidoreductase mechanisms (1973), J. Biol. Chem., 248, 4635-4639.
[Spencer 1973] Spencer, M.; Blackburn, P.; Ferdinand, W.; Blackburn, G.M. Competitive inhibition and substrate activity of uridine diphosphate 6-deoxygalactose for Escherichia coli uridine diphosphate galactose 4-epimerase (1973), Biochem. J., 131, 421-423.
[Wilson 1964] Wilson, D.B.; Hogness, D.S. The enzymes of the galactose operon in Escherichia coli. I. Purification and characterization of uridine diphosphogalactose 4-epimerase (1964), J. Biol. Chem., 239, 2469-2481.
[Vorgias 1991] Vorgias, C.E.; Lemaire, H.G.; Wilson, K.S. Overexpression and purification of the galactose operon enzymes from Escherichia coli (1991), Protein Expr. Purif., 2, 330-338.
[Bauer 1991] Bauer, A.J.; Rayment, I.; Frey, P.A.; Holden, H.M. The isolation, purification, and preliminary crystallographic characterization of UDP-galactose-4-epimerase from Escherichia coli (1991), Proteins Struct. Funct. Genet., 9, 135-142.
[Vanhooke 1994] Vanhooke, J.L.; Frey, P.A. Characterization and activation of naturally occuring abortive complexes of UDP-galactose 4-epimerase from Escherichia coli (1994), J. Biol. Chem., 269, 31596-31504.
[Tamada 1994] Tamada, Y.; Swanson, B.A.; Arabshahi, A.; Frey, P.A. Preparation and characterization of a bifunctional fusion enzyme composed of UDP-galactose 4-epimerase and galactose-1-P uridylyltransferase (1994), Bioconjug. Chem., 5, 660-665.
[Liu 1996] Liu, Y.; Vanhooke, J.L.; Frey, P.A. UDP-galactose 4-epimerase: NAD+ content and a charge-transfer band associated with the substrate-induced conformational transition (1996), Biochemistry, 35, 7615-7620.
[Liu 1997] Liu, Y.; Thoden, J.B.; Kim, J.; Berger, E.; Gulick, A.M.; Ruzicka, F.J.; Holden, H.M.; Frey, P.A. Mechanistic roles of tyrosine 149 and serine 124 in UDP-galactose 4-epimerase from Escherichia coli (1997), Biochemistry, 36, 10675-10684.
[Nayar 1997] Nayar, S.; Bhattacharyya, D. UDP-galactose 4-epimerase from Escherichia coli: existence of a catalytic monomer (1997), FEBS Lett., 409, 449-451.
[Dutta 1997] Dutta, S.; Maiti, N.R.; Bhattacharyya, D. Reversible folding of UDP-galactose 4-epimerase from Escherichia coli (1997), Eur. J. Biochem., 244, 407-413.
[Flentke 1990] Flentke, G.R.; Frey, P.A. Reaction of uridine diphosphate galactose 4-epimerase with a suicide inactivator (1990), Biochemistry, 29, 2430-2436.
[Thoden 1997] Thoden, J.B.; Gulick, A.M.; Holden, H.M. Molecular structures of the S124A, S124T, and S124V site-directed mutants of UDP-galactose 4-epimerase from Escherichia coli (1997), Biochemistry, 36, 10685-10695.
[Thoden 1996a] Thoden, J.B.; Frey, P.A.; Holden, H.M. High-resolution X-ray structure of UDP-galactose 4-epimerase complexed with UDP-phenol (1996), Protein Sci., 5, 2149-2161.
[Thoden 1996b] Thoden, J.B.; Frey, P.A.; Holden, H.M. Molecular structure of the NADH/UDP-glucose abortive complex of UDP-galactose 4-epimerase from Escherichia coli: implications for the catalytic mechanism (1996), Biochemistry, 35, 5137-5144.
[Thoden 1996c] Thoden, J.B.; Frey, P.A.; Holden, H.M. Crystal structures of the oxidized and reduced forms of UDP-galactose 4-epimerase isolated from Escherichia coli (1996), Biochemistry, 35, 2557-2566.
[Swanson 1993] Swanson, B.A.; Frey, P.A. Identification of lysine 153 as a functionally important residue in UDP-galactose 4-epimerase from Escherichia coli (1993), Biochemistry, 32, 13231-13236.
[Bauer 1992] Bauer, A.J.; Rayment, I.; Frey, P.A.; Holden, H.M. The molecular structure of UDP-galactose 4-epimerase from Escherichia coli determined at 2.5 A resolution (1992), Proteins, 12, 372-381.
[Barat 2001] Barat, B.; Bhattacharyya, D. UDP-galactose 4-epimerase from Escherichia coli: formation of catalytic site during reversible folding (2001), Arch. Biochem. Biophys., 391, 188-196.
[Wei 2001] Wei, Y.; Lin, J.; Frey, P.A. 13C NMR analysis of electrostatic interactions between NAD+ and active site residues of UDP-galactose 4-epimerase: implications for the activation induced by uridine nucleotides (2001), Biochemistry, 40, 11279-11287.
[Berger 2001] Berger, E.; Arabshahi, A.; Wei, Y.; Schilling, J.F.; Frey, P.A. Acid-base catalysis by UDP-galactose 4-epimerase: correlations of kinetically measured acid dissociation constants with thermodynamic values for tyrosine 149 (2001), Biochemistry, 40, 6699-6705.
[Liu 2000] Liu, Y.; Arabshahi, A.; Frey, P.A. Rate enhancements brought about by uridine nucleotides in the reduction of NAD+ at the active site of UDP-galactose 4-epimerase (2000), Bioorg. Chem., 28, 29-37.
[Chen 1999] Chen, X.; Kowal, P.; Hamad, S.; Fan, H.; Wang, P.G. Cloning, expression and characterization of a UDP-galactose 4-epimerase from Escherichia coli (1999), Biotechnol. Lett., 21, 1131-1135.
[Bhattacharyya 1999] Bhattacharyya, U.; Dhar, G.; Bhaduri, A. An arginine residue is essential for stretching and binding of the substrate on UDP-glucose-4-epimerase from Escherichia coli. Use of a stacked and quenched uridine nucleotide fluorophore as probe (1999), J. Biol. Chem., 274, 14573-14578.
[Holden 2003] Holden, H.M.; Rayment, I.; Thoden, J.B. Structure and function of enzymes of the Leloir pathway for galactose metabolism (2003), J. Biol. Chem., 278, 43885-43888.
[Schulz 2005] Schulz, J.M.; Ross, K.L.; Malmstrom, K.; Krieger, M.; Fridovich-Keil, J.L. Mediators of galactose sensitivity in UDP-galactose 4'-epimerase-impaired mammalian cells (2005), J. Biol. Chem., 280, 13493-13502.
[Guo 2007] Guo, H.; Yi, W.; Li, L.; Wang, P.G. Three UDP-hexose 4-epimerases with overlapping substrate specificity coexist in E. coli O86:B7 (2007), Biochem. Biophys. Res. Commun., 356, 604-609.
[Guo 2006] Guo, H.; Li, L.; Wang, P.G. Biochemical characterization of UDP-GlcNAc/Glc 4-epimerase from Escherichia coli O86:B7 (2006), Biochemistry, 45, 13760-13768.
[Zhang 2006] Zhang, H.C.; Bi, J.Y.; Chen, C.; Huang, G.L.; Qi, Q.S.; Xiao, M.; Wang, P.G. Immobilization of UDP-galactose 4-epimerase from Escherichia coli on the yeast cell surface (2006), Biosci. Biotechnol. Biochem., 70, 2303-2306.
[Kim 2011] Kim, H.J.; Kang, S.Y.; Park, J.J.; Kim, P. Novel activity of UDP-galactose-4-epimerase for free monosaccharide and activity improvement by active site-saturation mutagenesis (2011), Appl. Biochem. Biotechnol., 163, 444-451.
[Frey 2013] Frey, P.A.; Hegeman, A.D. Chemical and stereochemical actions of UDP-galactose 4-epimerase (2013), Acc. Chem. Res., 46, 1417-1426.
[Beerens 2015] Beerens, K.; Soetaert, W.; Desmet, T. UDP-hexose 4-epimerases a view on structure, mechanism and substrate specificity (2015), Carbohydr. Res., 414, 8-14 .